Enzyme: alpha-L-fucosidase
EC 3.2.1.51
Class: Hydrolases > Glycosylases > Glycosidases, i.e. enzymes that hydrolyse O- and S-glycosyl compounds
Systematic name: alpha-L-fucoside fucohydrolase
Also called: alpha-fucosidase

Reaction
an alpha-L-fucoside + H2O = L-fucose + an alcohol

Reactions in KEGG
alpha-L-Fucoside + H2O <=> Alcohol + L-Fucose (R03162)

Substrates
alpha-L-fucoside; H2O

Products
L-fucose; alcohol

Pathways
Other glycan degradation (map00511)

Orthologs
alpha-L-fucosidase (FUCA, K01206): human FUCA1, FUCA2; Arabidopsis FXG1, FUC1
alpha-L-fucosidase 2 (AXY8, FUC95A, K15923): Arabidopsis FUC95A

History
EC 3.2.1.51 created 1972

References
LEVVY GA and MCALLAN A. Mammalian fucosidases. 2. alpha-L-Fucosidase. Biochem J 80:435-9 (1961) PMID:13761578
Reglero A and Cabezas JA. Glycosidases of molluscs. Purification and properties of alpha-L-fucosidase from Chamelea gallina L. Eur J Biochem 66:379-87 (1976) PMID:7458
Tanaka K et al. Purification of alpha-L-fucosidase of abalone livers. Arch Biochem Biophys 126:624-33 (1968) PMID:5672520
